Hydroxyacyl-thioester dehydratase type 2, mitochondrial (HTD2, YHR067W, UniProt P38790); also called 3-hydroxyacyl-[acyl-carrier-protein] dehydratase

Organism: Saccharomyces cerevisiae S288C
EC: 4.2.1.-
Location: Mitochondrion
General function: Involved in 3-hydroxyacyl-[acyl-carrier-protein] dehydr
Specific function: Mitochondrial 3-hydroxyacyl-thioester dehydratase involved in fatty acid biosynthesis. Required for respiratory growth and for normal mitochondrial morphology

References:
PMID 8091229, PMID 14562095, PMID 14562106, PMID 15387819, PMID 16823961